Disease: Sparganosis
KEGG disease H01014
Category: Parasitic infectious disease

Human sparganosis is caused by the larval form (spargana) of the canine/feline tapeworms belonging to the genus Spirometra. A wide range of amphibians, reptiles, birds, and mammals serve as second intermediate/paratenic hosts. Humans become infected by ingesting the raw or undercooked meat of snakes or frogs, drinking untreated water, or using raw flesh in traditional poultices. Sparganosis has been reported sporadically around the world, and a higher prevalence of the disease occurs in several Asian countries. Spargana invade the brain, eyes, spinal cord, breast, and subcutaneous tissues, leading to blindness, paralysis, and even death.

[Pathogens]
- Spirometra mansonoides (United States)
- Spirometra mansoni (Asia)
- Spirometra proliferum

[Classification]
- Human diseases in ICD-11 classification > 01 Certain infectious or parasitic diseases > Parasitic diseases > Helminthiases > Diseases due to cestodes > 1F75  Sparganosis
- Genome-based classification of infectious diseases > Parasitic infections (animals) > Infections caused by flat worms

[Cross-references]
- ICD-11: 1F75
- MeSH: D013031

[References]
- Dunn IJ and Palmer PE. Sparganosis. Semin Roentgenol 33:86-8 (1998) PMID:9516692
- Anantaphruti MT et al. Human sparganosis in Thailand: an overview. Acta Trop 118:171-6 (2011) doi:10.1016/j.actatropica.2011.03.011
- Li MW et al. Sparganosis in mainland China. Int J Infect Dis 15:e154-6 (2011) doi:10.1016/j.ijid.2010.10.001
